Module: Glucuronate pathway (uronate pathway)
KEGG module M00014
Class: Pathway modules > Carbohydrate metabolism > Other carbohydrate metabolism

## Reaction steps
(1) UDP-glucose => UDP-glucuronate. UDP-glucose + H2O + 2 NAD+ <=> UDP-glucuronate + 2 NADH + 2 H+ (R00286, EC 1.1.1.22); catalysed by UDPglucose 6-dehydrogenase (UGDH, ugd, K00012). Genes: human UGDH; Arabidopsis UGD1, AT3G01010, UGD2, UGD3, UDG4; E. coli ugd.
(2) UDP-glucuronate => beta-D-Glucuronoside. UDP-glucuronate + ROH <=> UDP + beta-D-Glucuronoside (R01383, EC 2.4.1.17); catalysed by glucuronosyltransferase (UGT, K00699). Genes: human UGT2B11, UGT2A1, UGT2B28, UGT1A10, UGT1A8, UGT1A7, UGT1A6, UGT1A5, UGT1A9, UGT1A4, UGT1A1, UGT1A3, UGT2A2, UGT2B4, UGT2B7, UGT2B10, UGT2B15, UGT2B17, UGT2A3.
(3) beta-D-Glucuronoside => D-Glucuronate. H2O + beta-D-Glucuronoside <=> D-Glucuronate + Alcohol (R01478, EC 3.2.1.31); catalysed by beta-glucuronidase (uidA, GUSB, K01195), klotho (KL, K14756). Genes: human GUSB, KL; E. coli uidA.
(4) D-Glucuronate => L-Gulonate. L-Gulonate + NADP+ <=> D-Glucuronate + NADPH + H+ (R01481, EC 1.1.1.19, 1.1.1.2); catalysed by alcohol dehydrogenase (NADP+) (AKR1A1, adh, K00002). Genes: human AKR1A1; budding yeast ADH7, ADH6; Arabidopsis AKR4C10, AT5G01670.
(5) L-Gulonate => 3-Dehydro-L-gulonate. L-Gulonate + NAD+ <=> 3-Dehydro-L-gulonate + NADH + H+ (R02640, EC 1.1.1.45); catalysed by L-gulonate 3-dehydrogenase (CRYL1, K13247). Genes: human CRYL1.
(6) 3-Dehydro-L-gulonate => L-Xylulose. 3-Dehydro-L-gulonate <=> L-Xylulose + CO2 (R01905, EC 4.1.1.34); catalysed by dehydro-L-gulonate decarboxylase (C11ORF54, BKGD, K28954). Genes: human BKGD.
(7) L-Xylulose => Xylitol. Xylitol + NADP+ <=> L-Xylulose + NADPH + H+ (R01904, EC 1.1.1.10); catalysed by L-xylulose reductase (DCXR, K03331). Genes: human DCXR.
(8) Xylitol => D-Xylulose. Xylitol + NAD+ <=> D-Xylulose + NADH + H+ (R01896, EC 1.1.1.14, 1.1.1.9); catalysed by L-iditol 2-dehydrogenase (SORD, gutB, K00008). Genes: human SORD; budding yeast SOR2, SOR1; Arabidopsis AT5G51970; E. coli ydjJ.
(9) D-Xylulose => D-Xylulose 5-phosphate. ATP + D-Xylulose <=> ADP + D-Xylulose 5-phosphate (R01639, EC 2.7.1.17); catalysed by xylulokinase (xylB, XYLB, K00854). Genes: human XYLB; budding yeast XKS1; Arabidopsis XK-2; E. coli xylB.

## Required orthologs, block by block
(1) UDPglucose 6-dehydrogenase (UGDH, ugd, K00012)
(2) glucuronosyltransferase (UGT, K00699)
(3) beta-glucuronidase (uidA, GUSB, K01195) or klotho (KL, K14756)
(4) alcohol dehydrogenase (NADP+) (AKR1A1, adh, K00002)
(5) L-gulonate 3-dehydrogenase (CRYL1, K13247)
(6) dehydro-L-gulonate decarboxylase (C11ORF54, BKGD, K28954)
(7) L-xylulose reductase (DCXR, K03331)
(8) L-iditol 2-dehydrogenase (SORD, gutB, K00008)
(9) xylulokinase (xylB, XYLB, K00854)

## Logical definition
K00012 K00699 (K01195,K14756) K00002 K13247 K28954 K03331 K00008 K00854

## Organisms with the complete set
* 681 genomes: Animals 681
* Including Homo sapiens (human), Mus musculus (house mouse), Drosophila melanogaster (fruit fly)

## Pathways
* Pentose and glucuronate interconversions (map00040)
* Metabolic pathways (map01100)
